Possible Homo sapiens genes, matched automatically to the figure's text: SMC3, CPT2, PPARA, PPARD, PPARG, SLC27A1, CRABP1, CRABP2, FABP1, FABP12, FABP2, FABP3, FABP4, FABP5, FABP6, FABP7, FABP9, PMP2, RBP1, RBP2, RBP5, RBP7, SHE, RAET1E, RXRA, RXRB, RXRG, NR1I2, GPER1, MERTK, LPAL2, APOA1, APOC1, RAB8A, MAP2K1, SCD, CYP2A13, CYP2A6, CYP2A7, CYP2B6, CYP2C18, CYP2C19, CYP2C8, CYP2C9, CYP2D6, CYP2D7, CYP2E1, CYP2F1, CYP2J2, CYP2R1, CYP2S1, CYP2U1, CYP2W1, LPL, LCP1, PLA2G15, ACSS2, ACCS, SCP2, KLK15, PLTP, ANGPTL4, CTAA1, LNPEP, SERPINB6, HACD1, CAP1, SORBS1, BRD4, CAP2, MMP1, UBC, RPS27A, PCK2, NDUFAB1, CPAT1, ACADL, CALD1, ACADM, CDH15, LPA, APOA2, APOA4, APOA5, APOC3, NR1H2, NR1H3, CYP27A1, CYP27B1, CYP27C1, CPN2, DBI, UCP1, ILK

Caption: PPAR signaling pathway. (a) 21 °C vs. 24 °C; (b) 27 °C vs. 24 °C; (c) 30 °C vs. 24 °C. Note: red represents up-regulated gene, blue represents down-regulated gene.
Paper: Transcriptomics Reveal the Effects of Breeding Temperature on Growth and Metabolism in the Early Developmental Stage of Platax teira. Ming-Jian Liu, et al. Biology (Basel). 2023 Sep;12(9):1161. PMC10525949, F6a
Pathway figure: Transcriptomics Reveal the Effects of Breeding Temperature on Growth and Metabolism in the Early Developmental Stage of Platax teira
